Dedd: innate immunity interactions
Curated in InnateDB. Organism: Mus musculus.

- Complex of 3 interactors (physical association). affinity chromatography technology, PMID 17283331
- Complex of 3 interactors (physical association). anti tag coimmunoprecipitation, kidney cell line, PMID 17283331